Organisms with evidence: Cupriavidus necator N-1, Pectobacterium atrosepticum SCRI1043, Rhizobium rhizogenes K84, Paraburkholderia graminis C4D1M, Brucella abortus, Mycolicibacterium smegmatis
Source: MetaCyc
The source copy stores no step order; order and directions below are inferred from shared metabolites.

Reactions in order:
1. D-apionate + NAD+ => 3-oxo-isoapionate + NADH + H+ (EC 1.1.1.421)
   enzyme: D-apionate oxidoisomerase [Cupriavidus necator N-1], encoded by apnO (CNE_BB1p11570)
   enzyme: D-apionate oxidoisomerase [Pectobacterium atrosepticum SCRI1043], encoded by apnO (ECA0869)
   enzyme: D-apionate oxidoisomerase [Agrobacterium radiobacter], encoded by apnO (Arad_9232); cofactors: Zn2+
2. 3-oxo-isoapionate + ATP => 3-oxo-isoapionate 4-phosphate + ADP + H+ (EC 2.7.1.231)
   enzyme: 3-oxo-isoapionate kinase [Cupriavidus necator N-1], encoded by oiaK (F8GV08)
   enzyme: 3-oxo-isoapionate kinase [Paraburkholderia graminis C4D1M], encoded by oiaK (BgramDRAFT_5557)
3. 3-oxo-isoapionate 4-phosphate + H+ => L-erythrulose 1-phosphate + CO2 (EC 4.1.1.121)
   enzyme: 3-oxo-D-isoapionate-4-phosphate decarboxylase [Agrobacterium radiobacter], encoded by oiaX (Arad_9230)
4. L-erythrulose 1-phosphate <=> D-erythrulose 4-phosphate (EC 5.3.1.33)
   enzyme: L-erythrulose 1-phosphate isomerase [Brucella abortus], encoded by eryH (BAB2_0367)
   enzyme: L-erythrulose-1-phosphate isomerase [Pectobacterium atrosepticum SCRI1043], encoded by lerI (ECA0867)
   enzyme: L-erythrulose-1-phosphate isomerase [Agrobacterium radiobacter], encoded by lerI (Arad_7454)
   enzyme: L-erythrulose 1-phosphate isomerase [Mycobacterium smegmatis], encoded by lerI (MSMEG_6785)
5. D-erythrulose 4-phosphate <=> D-erythrose 4-phosphate (EC 5.3.1.34)
   enzyme: D-erythrulose-4-phosphate isomerase [Agrobacterium radiobacter], encoded by derI (Arad_7453)
   enzyme: D-erythrulose-4-phosphate isomerase 1 [Mycobacterium smegmatis], encoded by derI1 (MSMEG_3272)
   enzyme: D-erythrulose 4-phosphate isomerase [Brucella abortus], encoded by eryI (BAB2_0366)
   enzyme: D-erythrulose-4-phosphate isomerase [Pectobacterium atrosepticum SCRI1043], encoded by derI (ECA0863)

Genes (8): apnO, oiaK, oiaX, eryH, lerI, derI, derI1, eryI

Pathway name: D-apionate degradation II (RLP decarboxylase)

Identifier: PWY-8090
Pathway class: D-Apionate Degradation
Expected taxonomic range: Bacteria
